resorcinol degradation (BRENDA pathway; reactions matched in BKMS-react)

1. 3-oxoadipate + NADP+ = 2-maleylacetate + NADPH + H+
   enzyme: maleylacetate reductase (EC 1.3.1.32)
   note: NAD+ (see R02988); natural substrates
   ids: KEGG R02989; MetaCyc MALEYLACETATE-REDUCTASE-RXN; BRENDA BR36814
2. resorcinol + NADH + H+ + O2 = hydroxyquinol + NAD+ + H2O
   enzyme: resorcinol 4-hydroxylase (NADH) (EC 1.14.13.220); orcinol 2-monooxygenase (EC 1.14.13.6)
   note: natural substrates
   ids: MetaCyc RXN-17558; BRENDA BR51695
3. 3-hydroxy-cis,cis-muconate = 4-oxohex-2-enedioate
   enzyme: no enzyme assigned; spontaneous reaction (EC 0.0.0.0)
   note: natural substrates
   ids: KEGG R03892; MetaCyc RXN-9922; BRENDA BR52878
4. benzene-1,2,4-triol + O2 = 3-hydroxy-cis-cis-muconate
   enzyme: no enzyme assigned; hydroxyquinol 1,2-dioxygenase (EC 1.13.11.37)
   note: natural substrates
   ids: KEGG R04061; MetaCyc RXN-17556; BRENDA BS370270
Gene names in square brackets are Swiss-Prot proteins with that EC number.